PRKAG1 (Homo sapiens): relations recorded in INOH
These relations were computed from reaction records, so a cited paper may support only one of the underlying steps. Where INOH names a whole class, such as kinases, every member is listed, tested or not.

PRKAG1 changes the state of AKT1 [PMID 13678960, 15996891, 16303314]; AKT2 [PMID 13678960, 15996891, 16303314]; AKT3 [PMID 13678960, 15996891, 16303314].
PRKAG1 controls phosphorylation of AKT1 [PMID 15996891, 16303314]; AKT2 [PMID 15996891, 16303314]; AKT3 [PMID 15996891, 16303314]; TSC2 [PMID 14651849, 15780592, 17097148, 17277771, 17386266, 18466115 and 1 more].